An enzyme

Name of this enzyme: Transferred to 2.5.1.53
EC 4.2.99.16
Class: Lyases > Carbon-oxygen lyases > Other carbon-oxygen lyases

Comment
Transferred entry: uracilylalanine synthase. Now EC 2.5.1.53, uracilylalanine synthase

History
EC 4.2.99.16 created 1990, deleted 2002
